Pathway: NAD(+) biosynthesis
Organism: Salmonella typhimurium (strain LT2 / SGSC1412 / ATCC 700720)

Class: Cofactor biosynthesis

Regulator: Trifunctional NAD biosynthesis/regulator protein NadR, gene nadR (STM4580), UniProt P24518, EC 2.7.7.1, 2.7.1.22
  beta-nicotinamide D-ribonucleotide + ATP + H(+) = diphosphate + NAD(+) [RHEA:21360] PMID:15805524
  beta-nicotinamide D-riboside + ATP = beta-nicotinamide D-ribonucleotide + ADP + H(+) [RHEA:14017] PMID:15805524
  Regulation: Feed-back regulated by NAD. A high level of NAD causes NadR to lose enzymatic activity and repress several NAD synthetic genes; conversely, a low NAD level activates the assimilatory enzymatic activities and leads to derepression of biosynthetic genes.
  Location: Cell membrane; Peripheral membrane protein. Cytoplasm
  Function: This enzyme has three activities: DNA binding, nicotinamide mononucleotide (NMN) adenylyltransferase and ribosylnicotinamide (RN) kinase. The DNA-binding domain binds to the nadB operator sequence in an NAD- and ATP-dependent manner. As NAD levels increase within the cell, the affinity of NadR for the nadB operator regions of nadA, nadB, and pncB increases, repressing the transcription of these genes. The RN kinase activity catalyzes the phosphorylation of RN to form nicotinamide ribonucleotide. The NMN adenylyltransferase activity catalyzes the transfer of the AMP moiety of ATP to nicotinamide ribonucleotide to form NAD(+). The NMN adenylyltransferase domain also functions as the NAD and ATP sensor.

Sub-pathway: NAD(+) from nicotinamide D-ribonucleotide
Step 1 of 1: Trifunctional NAD biosynthesis/regulator protein NadR, gene nadR (STM4580), UniProt P24518, EC 2.7.7.1, 2.7.1.22
  beta-nicotinamide D-ribonucleotide + ATP + H(+) = diphosphate + NAD(+) [RHEA:21360] PMID:15805524
  beta-nicotinamide D-riboside + ATP = beta-nicotinamide D-ribonucleotide + ADP + H(+) [RHEA:14017] PMID:15805524
  Regulation: Feed-back regulated by NAD. A high level of NAD causes NadR to lose enzymatic activity and repress several NAD synthetic genes; conversely, a low NAD level activates the assimilatory enzymatic activities and leads to derepression of biosynthetic genes.
  Location: Cell membrane; Peripheral membrane protein. Cytoplasm

Sub-pathway: iminoaspartate from L-aspartate (oxidase route)
Step 1 of 1: L-aspartate oxidase, gene nadB (STM2641), UniProt Q8ZMX9, EC 1.4.3.16
  L-aspartate + O2 => iminosuccinate + H2O2 [RHEA:25876]
  Cofactors: FAD
  Location: Cytoplasm
  Function: Catalyzes the oxidation of L-aspartate to iminoaspartate, the first step in the de novo biosynthesis of NAD(+).
  Evidence for the pathway: by similarity

Sub-pathway: nicotinate D-ribonucleotide from nicotinate
Step 1 of 1: Nicotinate phosphoribosyltransferase, gene pncB (STM1004), UniProt P22253, EC 6.3.4.21
  5-phospho-alpha-D-ribose 1-diphosphate + nicotinate + ATP + H2O = nicotinate beta-D-ribonucleotide + ADP + phosphate + diphosphate [RHEA:36163] PMID:7503993, PMID:9521740, PMID:9521741
  Function: Catalyzes the synthesis of beta-nicotinate D-ribonucleotide from nicotinate and 5-phospho-D-ribose 1-phosphate at the expense of ATP.
  Evidence for the pathway: experimental (PMID:1987148, PMID:9521741)

Sub-pathway: quinolinate from iminoaspartate
Step 1 of 1: Quinolinate synthase, gene nadA (STM0756), UniProt P24519, EC 2.5.1.72
  iminosuccinate + dihydroxyacetone phosphate => quinolinate + phosphate + 2 H2O + H(+) [RHEA:25888]
  Cofactors: [4Fe-4S] cluster
  Location: Cytoplasm
  Function: Catalyzes the condensation of iminoaspartate with dihydroxyacetone phosphate to form quinolinate.
  Evidence for the pathway: by sequence model

Sub-pathway: nicotinate D-ribonucleotide from quinolinate
Step 1 of 1: Nicotinate-nucleotide pyrophosphorylase [carboxylating], gene nadC (STM0145), UniProt P30012, EC 2.4.2.19
  nicotinate beta-D-ribonucleotide + CO2 + diphosphate = quinolinate + 5-phospho-alpha-D-ribose 1-diphosphate + 2 H(+) [RHEA:12733]

Sub-pathway: deamido-NAD(+) from nicotinate D-ribonucleotide
Step 1 of 1: Nicotinate-nucleotide adenylyltransferase, gene nadD (STM0645), UniProt Q8ZQZ8, EC 2.7.7.18
  nicotinate beta-D-ribonucleotide + ATP + H(+) = deamido-NAD(+) + diphosphate [RHEA:22860]
  Function: Catalyzes the reversible adenylation of nicotinate mononucleotide (NaMN) to nicotinic acid adenine dinucleotide (NaAD).
  Evidence for the pathway: by sequence model

Sub-pathway: NAD(+) from deamido-NAD(+) (ammonia route)
Step 1 of 1: NH(3)-dependent NAD(+) synthetase, gene nadE (STM1310), UniProt Q8ZPU5, EC 6.3.1.5
  deamido-NAD(+) + NH4(+) + ATP = AMP + diphosphate + NAD(+) + H(+) [RHEA:21188]
  Function: Catalyzes the ATP-dependent amidation of deamido-NAD to form NAD. Uses ammonia as a nitrogen source.
  Evidence for the pathway: by sequence model
